Organism: Edwardsiella tarda EIB202
Source: RegPrecise 3
Regulator type: RNA regulatory element
Size: 8 genes in 1 operons
Method: comparative genomics reconstruction; positions are relative to the first gene's start codon

Regulated operons:
- hisG-hisD-hisC-hisB-hisH-hisA-hisF-hisI. Element: CATCATCACCATCAT... at -187 (score 106.2). Genes: hisG (ETAE_2275): ATP phosphoribosyltransferase (EC 2.4.2.17); hisD (ETAE_2276): Histidinol dehydrogenase (EC 1.1.1.23); hisC (ETAE_2277): Histidinol-phosphate aminotransferase (EC 2.6.1.9); hisB (ETAE_2278): Histidinol-phosphatase (EC 3.1.3.15) / Imidazoleglycerol-phosphate dehydratase (EC 4.2.1.19); hisH (ETAE_2279): Imidazole glycerol phosphate synthase amidotransferase subunit (EC 2.4.2.-); hisA (ETAE_2280): Phosphoribosylformimino-5-aminoimidazole carboxamide ribotide isomerase (EC 5.3.1.16); hisF (ETAE_2281): Imidazole glycerol phosphate synthase cyclase subunit (EC 4.1.3.-); hisI (ETAE_2282): Phosphoribosyl-AMP cyclohydrolase (EC 3.5.4.19) / Phosphoribosyl-ATP pyrophosphatase (EC 3.6.1.31).

Regulon: His_leader regulon
Biological process: Histidine biosynthesis
Regulator family: RF00514
Regulog: His_leader - Enterobacteriales
